Organism: Homo sapiens

Receptors in cell-cell communication lists:
- xxx: listed by Kirouac 2010

Ligand: selectin P (SELP / granule membrane protein 140kDa, antigen CD62)